Pathway figure: Adipocytes WNT5a mediated dedifferentiation: a possible target in pancreatic cancer microenvironment
Paper: Adipocytes WNT5a mediated dedifferentiation: a possible target in pancreatic cancer microenvironment. Elena Zoico, et al. Oncotarget. 2016 Apr 12;7(15):20223-20235. PMC4991449, F8
Candidate Homo sapiens genes, from OCR of the figure and alias matching: IL6, IL6R, ROR2, STAT3, WNT5A, SFRP5

Caption: Adipocytes in pro-inflammatory conditions produce high levels of IL6, that could be a potential regulator of WNT5a expression and secretion in MiaPaCa2 through IL6-STAT3 signaling pathway. The secretion of WNT5a protein is associated to an increased signal of c-Jun and AP1 in 3T3-L1 after co-culture, representing one of the pathways activated by WNT5a up-regulation. The activation of WNT5a receptor and downstream signaling is prevented by the binding with its inhibitor SFRP5. Abbreviations: IL6- interleukine 6, AP-1- activator protein-1, SFRP5-secreted frizzled related-protein 5.
